Pathway figure: Proposed lipid II pathway in Chlamydiaceae
Paper: Characterization of serine hydroxymethyltransferase GlyA as a potential source of D-alanine in Chlamydia pneumoniae. Stefania De Benedetti, et al. Front Cell Infect Microbiol. 2014;4:19. PMC3935232, F1
Candidate Homo sapiens genes, from OCR of the figure and alias matching: PAEP, CAVIN4, TRIM54

Caption: Proposed lipid II pathway in Chlamydiaceae. A complete cycle of lipid II biosynthesis, including translocation to the periplasm, processing and bactoprenol carrier recycling is required for coordinated function of the divisome machinery and modulation of Nod1 and Nod2 mediated host immune response to chlamydial muropeptides. Biosynthesis of lipid II takes place in the cytoplasm and at the inner leaflet of the cytoplasmic membrane. In two consecutive biosynthesis steps of L-Ala racemization and D-Ala ligation, catalyzed by GlyA and the MurC/Ddl fusion protein, the D-Ala-D-Ala dipeptide is produced. MurF adds the dipeptide to the nascent peptide chain to complete synthesis of the soluble precursor UDP-MurNAc-pentapeptide and to provide D-Ala-D-Ala moieties in the cell wall precursors for transpeptidation activity of the penicillin-binding proteins PBP2 and PBP3. Actin-ortholog MreB functionally organizes MurF, MraY, and MurG (Gaballah et al., ), the last three enzymes in lipid II biosynthesis, at the septum. The synthesized precursor is translocated to the periplasm and processed by the concerted activity of the PBP enzymes and amidase AmiA to allow for bactoprenol-P recycling. In the process, the rudimentary by-product found by Liechti et al. (), in which the peptide side chains are cross-linked by peptide bonds, might result (Ghuysen and Goffin, ) and released muropeptides might contribute to modulation of the host immune response (McCoy and Maurelli, ). Chlamydiaceae lack transglycosylases as well as endopeptidases and pyrophosphorylases described so far to link lipid II sugar units to form glycan chains, to cleave peptide bridges between cross-linked glycan chains and to dephosphorylate bactoprenol-PP, respectively. Moreover, the L-Glu racemase MurI is absent. Question marks and dashed arrows highlight steps of the pathway that remain to be clarified. (GlcNAc: N-acetylglucosamine; MurNAc: N-acetylmuramic acid).
